MNXR196182: reaction in the MetaNetX namespace

Reaction: hexanoyl-CoA + malonyl-CoA + (E)-4-coumaroyl-CoA + H(+) + H2O = 1-(4-Hydroxyphenyl)-1-decene-3,5-dione + 2 CO2 + 3 CoA
Mass and charge balanced.
Compounds:
- hexanoyl-CoA (MNXM1103616; chebi:62620), C27H42N7O17P3S, charge -4, SMILES CCCCCC(=O)SCCNC(=O)CCNC(=O)[C@H](O)C(C)(C)COP(=O)([O-])OP(=O)([O-])OC[C@H]1O[C@@H](N2C=NC3=C2N=CN=C3N)[C@H](O)[C@@H]1OP(=O)([O-])[O-]
- malonyl-CoA (MNXM1106093; chebi:57384), C24H33N7O19P3S, charge -5, SMILES CC(C)(COP(=O)([O-])OP(=O)([O-])OC[C@H]1O[C@@H](N2C=NC3=C2N=CN=C3N)[C@H](O)[C@@H]1OP(=O)([O-])[O-])[C@@H](O)C(=O)NCCC(=O)NCCSC(=O)CC(=O)[O-]
- (E)-4-coumaroyl-CoA (MNXM1363816; chebi:85008), C30H38N7O18P3S, charge -4, SMILES CC(C)(COP(=O)([O-])OP(=O)([O-])OC[C@H]1O[C@@H](N2C=NC3=C2N=CN=C3N)[C@H](O)[C@@H]1OP(=O)([O-])[O-])[C@@H](O)C(=O)NCCC(=O)NCCSC(=O)/C=C/C1=CC=C(O)C=C1
- H(+) (MNXM1; mnx:PROTON), H, charge 1, SMILES [H+]
- H2O (WATER; mnx:WATER), H2O, charge 0, SMILES [H]O[H]
- 1-(4-Hydroxyphenyl)-1-decene-3,5-dione (MNXM1372204; chebi:81309), C16H20O3, charge 0, SMILES CCCCC/C(O)=C/C(=O)/C=C/C1=CC=C(O)C=C1
- CO2 (MNXM13; chebi:16526), CO2, charge 0, SMILES O=C=O
- CoA (MNXM727276; chebi:57287), C21H32N7O16P3S, charge -4, SMILES CC(C)(COP(=O)([O-])OP(=O)([O-])OC[C@H]1O[C@@H](N2C=NC3=C2N=CN=C3N)[C@H](O)[C@@H]1OP(=O)([O-])[O-])[C@@H](O)C(=O)NCCC(=O)NCCS

The same reaction in each source database:
- KEGG R08796: p-Coumaroyl-CoA + Malonyl-CoA + Hexanoyl-CoA + H2O <=> 1-(4-Hydroxyphenyl)-1-decene-3,5-dione + 3 CoA + 2 CO2
